2-oxoselenazolidine-4-carboxylic acid
Mus musculus, Comparative Toxicogenomics Database, MeSH C476441

2-oxoselenazolidine-4-carboxylic acid results in increased expression of mRNA:
- Nqo1, Txnrd1 (PMID 16451816)
